Reaction class: C1b-C1x:O2b+*-*+C1y:C2b-C1y; C1b-C1y:*-C1y:C1b+C2c-C1x+C1z; C2b-C1y:*-C1x:C1b+C2c-C1x+C1z; C2b-C1y:*-C1y:C1b+C2c-C1x+C1z; C2c-C1z:*-C1z:C1a+C1a+C2b-C1a+C1a+C1y; C2c-C1z:*-C1z:C1a+C1b+C2b-C1a+C1y+C1y
KEGG reaction class RC02760 (atom-type changes at the reaction centre, the different atoms and the matched atoms)

Substrate-product pairs
- Geranyl diphosphate / Tricyclene

Reactions
- Geranyl diphosphate <=> Tricyclene + Diphosphate (R09961)
